# CG6753, CG6753 gene product from transcript CG6753-RB (Drosophila melanogaster)

Lipid-related gene in the LIPID MAPS Proteome Database (LMP009021). Gene ID 41557. UniProt Q9VG46.

Synonyms: Dmel\CG6753
Map Location: 87C3-87C3
Similarity: Belongs to the AB hydrolase superfamily. Lipase family.
GO function: hydrolase activity, acting on ester bonds (IEA)
GO process: lipid catabolic process (IEA)
Domains: Alpha/Beta hydrolase fold; Alpha/beta hydrolase fold-1; Lipase, eukaryotic; Partial AB-hydrolase lipase domain